Pathway: adenosylcobalamin biosynthesis
Organism: Rhizorhabdus wittichii (strain DSM 6014 / CCUG 31198 / JCM 15750 / NBRC 105917 / EY 4224 / RW1) (Sphingomonas wittichii)

Class: Cofactor biosynthesis

Member: Cobyric acid synthase, gene cobQ (Swit_4734), UniProt A5VFK5
  Function: Catalyzes amidations at positions B, D, E, and G on adenosylcobyrinic A,C-diamide. NH(2) groups are provided by glutamine, and one molecule of ATP is hydrogenolyzed for each amidation.
  Evidence for the pathway: by sequence model
